A biosynthetic gene cluster
Organism: Xenorhabdus bovienii SS-2004 (NCBI taxon 406818)
Biosynthetic class: PKS
Locus: FN667741.1, positions 2895506-2915996. Evidence linking the locus to the compound: Knock-out studies; Gene expression correlated with compound production
Annotation: completeness complete, quality questionable.

Genes, in cluster order
- XBJ1_2944 (CBJ82068.1; 365 aa, - strand): conserved hypothetical protein; putative membrane protein. predicted role: transport
- XBJ1_2945 (CBJ82069.1; 314 aa, - strand): ABC Transporter, ATP-binding protein. predicted role: transport; EC 3.6.3.28
- XBJ1_2946 (CBJ82070.1; 249 aa, - strand): hypothetical protein. predicted role: biosynthetic, additional; domain order AMP-binding
- XBJ1_2947 (CBJ82071.1; 47 aa, - strand): hypothetical protein
- yafV (XBJ1_2948, CBJ82072.1; 278 aa, - strand): putative NAD(P)-binding amidase-type enzyme with nitrilase/N-carbamoyl-D-aminoacid amidohydrolase. predicted role: biosynthetic, additional
- XBJ1_2949 (CBJ82073.1; 410 aa, - strand): hypothetical protein. predicted role: biosynthetic, additional; domain order NAD_binding_4
- XBJ1_2950 (CBJ82074.1; 255 aa, - strand): 3-oxoacyl-[acyl-carrier-protein] reductase (3-ketoacyl-acyl carrier protein reductase). predicted role: biosynthetic, additional; domain order PKS_KR; EC 1.1.1.100
- XBJ1_2951 (CBJ82075.1; 1026 aa, - strand): putative Glutamate-1-semialdehyde 2,1-aminomutase. predicted role: biosynthetic, additional; domain order Aminotran_3; EC 5.4.3.8
- XBJ1_2952 (CBJ82076.1; 1454 aa, - strand): putative 3-oxoacyl-[acyl-carrier-protein] synthase. predicted role: biosynthetic; domain order PKS_KS(Hybrid-KS) - PKS_KS(Hybrid-KS); EC 2.3.1.41, 4.2.1.59
- XBJ1_2953 (CBJ82077.1; 2274 aa, - strand): hypothetical protein. predicted role: biosynthetic; domain order PKS_KS(Enediyne-KS) - PKS_AT - PP-binding - PKS_KR

References: PMID 30610410

This cluster makes fabclavine-polyamine (MIBiG BGC0001872).

Compounds
- fabclavine-polyamine: C36H79N5O, 597.6285 Da; SMILES NCCC(O)CCCCCCCC(N)CCCCCCCC(N)CCCCCCCC(N)CCCCCCCC(C)N; bioactivity: antibacterial; structure evidence: Mass spectrometry